Pathway: terpenoid biosynthesis
Organism: Perilla frutescens var. hirtella (Perilla citriodora) (Perilla setoyensis)

Class: Secondary metabolite biosynthesis

Member: Geraniol synthase Tps-5031G8, chloroplastic, gene Tps-5031G8, UniProt C0KWV4, EC 3.1.7.11
  (2E)-geranyl diphosphate + H2O => (2E)-geraniol + diphosphate [RHEA:32679] PMID:20447664
  Cofactors: Mg(2+), Mn(2+)
  Location: Plastid, chloroplast
  Function: Monoterpene synthase (mono-TPS) involved in the biosynthesis of monoterpenes natural products (PubMed:20447664). Catalyzes the conversion of (2E)-geranyl diphosphate (GPP) into geraniol (PubMed:20447664).
  Evidence for the pathway: by similarity
Member: Linalool synthase Tps-5031L19, chloroplastic, gene Tps-5031L19, UniProt C0KWV3, EC 4.2.3.-
  (2E)-geranyl diphosphate + H2O => linalool + diphosphate [RHEA:68708] PMID:20447664
  Cofactors: Mg(2+), Mn(2+)
  Location: Plastid, chloroplast
  Evidence for the pathway: experimental (PMID:20447664)
Member: Geraniol synthase, chloroplastic, gene Tps-C, UniProt Q4JHG3, EC 3.1.7.11
  (2E)-geranyl diphosphate + H2O => (2E)-geraniol + diphosphate [RHEA:32679] PMID:17187833
  Cofactors: Mg(2+), Mn(2+)
  Location: Plastid, chloroplast
  Function: Monoterpene synthase (mono-TPS) involved in the biosynthesis of monoterpenes natural products (PubMed:17187833). Catalyzes the conversion of (2E)-geranyl diphosphate (GPP) into geraniol (PubMed:17187833).
  Evidence for the pathway: experimental (PMID:17187833)
